A biochemical reaction

## Equation
p-Coumaroyl-CoA + S-Adenosyl-L-methionine <=> CoA + 5'-Methylthioadenosine + N-(4-Coumaroyl)-L-homoserine lactone

## Compounds
  CoA (C00010, C21H36N7O16P3S)
  S-Adenosyl-L-methionine (C00019, C15H22N6O5S)
  5'-Methylthioadenosine (C00170, C11H15N5O3S)
  p-Coumaroyl-CoA (C00223, C30H42N7O18P3S)
  N-(4-Coumaroyl)-L-homoserine lactone (C20677, C13H13NO4)

## Substrate-product pairs
  CoA / p-Coumaroyl-CoA (RC00004)
  S-Adenosyl-L-methionine / 5'-Methylthioadenosine (RC00021)

Name of this reaction: 4-coumaroyl-CoA:S-adenosyl-L-methionine trans-4-coumaroyltranserase (lactone-forming, methylthioadenosine-releasing)
KEGG reaction R10529

## Enzymes
  4-coumaroyl-homoserine lactone synthase (EC 2.3.1.229)

## Cross-references
  RHEA: 37494
